L-asparagine biosynthesis in Streptococcus pneumoniae (strain P1031)

Class: Amino-acid biosynthesis

Sub-pathway: L-asparagine from L-aspartate (ammonia route)
Step 1 of 1: Aspartate--ammonia ligase, gene asnA (SPP_1991), UniProt C1CMR7, EC 6.3.1.1
  L-aspartate + NH4(+) + ATP = L-asparagine + AMP + diphosphate + H(+) [RHEA:11372]
  Location: Cytoplasm
  Evidence for the pathway: by sequence model
